Pathway figure: Aiding and Abetting Cancer: mRNA export and the nuclear pore
Paper: Aiding and Abetting Cancer: mRNA export and the nuclear pore. Biljana Culjkovic-Kraljacic, et al. Trends Cell Biol. ;23(7):328-335. PMC3700650, Figure 1

Caption: As described in the text, factors associating with specific RNAs, often through USER codes, underlie formation of specific export mRNPs. The NPC dependent RNA export pathways are divided into two major subtypes, TAP and CRM1 dependent. Further subdivisions are indicated by the different composition of the nuclear mRNPs. For TAP and its cofactor NXT1/p15 dependent export, complexes that depend on Aly/REF (TREX and AREX), additionally on GANP (as a part of TREX-2 complex), and distinct complexes involving the SR proteins are shown (ITE mRNA represents intronless mRNAs). For the TAP pathways, release of cargoes is depicted using the DDX19/Gle1 model, which is hypothesized primarily from yeast data to be present in humans [, ]. Four subdivisions of the CRM1 pathway are similarly depicted by different nuclear mRNP complexes for HuR, eIF4E, IFN-α1 and NXF3. At the nuclear basket and cytoplasmic face, nucleoporins and co-factors described in the text are shown. The cytoplasmic side depicts only 4 fibrils, which is a simplification for presentation purposes (as there are known to be eight fibrils per NPC [, ]). For CRM1 dependent pathways, the RanGTP cycle is shown for cargo release, which can occur using RanBP2 (A) or RanBP1 (B). For the case of the eIF4E dependent mRNA export pathway, RanBP2 is depleted, RanBP1 is elevated and thus the RanBP1 release pathway is thought to predominate. Once cargoes are released, factors are recycled. Note the color difference of RanGTP (purple) and RanGDP (green). Many of these factors are dysregulated in cancer (see text).
